Prostaglandin C1 (cpd02854) in ModelSEED biochemistry

formula C20H31O4, charge -1, mass 335.0; SMILES CCCCC[C@H](O)/C=C/C1=CCC(=O)[C@@H]1CCCCCCC(=O)[O-]; InChIKey PUIBPGHAXSCVRF-QHFGJBOXSA-M

Synonyms: (13E)-(15S)-15-Hydroxy-9-oxoprosta-11,13-dienoate; (13E)-(15S)-15-hydroxy-9-oxoprosta-11,13-dienoate; (13E,15S)-15-hydroxy-9-oxoprosta-11,13-dienoate; prostaglandin C1 anion

KEGG C04686; MetaCyc CPD-1912; ChEBI 57399

Formed in:
- PGA1 => Prostaglandin C1 (rxn03138, EC 5.3.3.9)
- prostaglandin A1 => Prostaglandin C1 (rxn48621)
Consumed in:
- Prostaglandin C1 => Prostaglandin B1 (rxn52982)